RHEA:28550: anthranilate + acetyl-CoA = N-acetylanthranilate + CoA

Left side:
- anthranilate: CHEBI:16567; formula C7H6NO2, charge -1; SMILES Nc1ccccc1C(=O)[O-]
- acetyl-CoA [acetyl-CoA(4−)]: CHEBI:57288; formula C23H34N7O17P3S, charge -4; SMILES CC(=O)SCCNC(=O)CCNC(=O)[C@H](O)C(C)(C)COP(=O)([O-])OP(=O)([O-])OC[C@H]1O[C@@H](n2cnc3c(N)ncnc32)[C@H](O)[C@@H]1OP(=O)([O-])[O-]
Right side:
- N-acetylanthranilate: CHEBI:16803; formula C9H8NO3, charge -1; SMILES CC(=O)Nc1ccccc1C(=O)[O-]
- CoA [coenzyme A(4−)]: CHEBI:57287; formula C21H32N7O16P3S, charge -4; SMILES CC(C)(COP(=O)([O-])OP(=O)([O-])OC[C@H]1O[C@@H](n2cnc3c(N)ncnc32)[C@H](O)[C@@H]1OP(=O)([O-])[O-])[C@@H](O)C(=O)NCCC(=O)NCCS
Reaction SMILES (left to right): NC1=C(C(=O)[O-])C=CC=C1.CC(=O)SCCNC(=O)CCNC(=O)[C@H](O)C(C)(C)COP(=O)([O-])OP(=O)([O-])OC[C@H]1O[C@@H](N2C=NC3=C2N=CN=C3N)[C@H](O)[C@@H]1OP(=O)([O-])[O-]>>CC(=O)NC1=C(C(=O)[O-])C=CC=C1.CC(C)(COP(=O)([O-])OP(=O)([O-])OC[C@H]1O[C@@H](N2C=NC3=C2N=CN=C3N)[C@H](O)[C@@H]1OP(=O)([O-])[O-])[C@@H](O)C(=O)NCCC(=O)NCCS
Status: approved, chemically balanced.

Literature: PMID:10806332
